Kinetic measurements of one enzymatic reaction
Bacteroides fragilis: beta-lactamase (EC 3.5.2.6), ccrA (P25910). Source: Biochemical characterization of the metallo-beta-lactamase CcrA from Bacteroides fragilis TAL3636 (PMID 1510410).
  - forward direction; rate law Michaelis-Menten; recombinant; pH 7.2, 25 °C; Km(Methicillin) 0.0011 M, kcat 1100 s^-1
Bacteroides fragilis: beta-lactamase (EC 3.5.2.6), ccrA (P25910). Source: High-yield expression, purification, and characterization of active, soluble Bacteroides fragilis metallo-beta-lactamase, CcrA (PMID 9126607).
  - forward direction; rate law Michaelis-Menten; recombinant; pH 7, 25 °C; kcat 350 s^-1, concentration(unknown compound) 1.2e-09 M, Km(Methicillin) 0.0017 M
Citrobacter diversus: beta-lactamase (EC 3.5.2.6).
  - forward direction; rate law Michaelis-Menten; pH 7.2, 30 °C; kcat/Km(Methicillin) 200 M^-1 s^-1, Km(Methicillin) 5.5e-06 ± 6e-07 M, concentration(Methicillin) 2e-05 to 4e-05 M, kcat 0.001 s^-1
  - forward direction; rate law Michaelis-Menten; pH 7.2, 30 °C; concentration(Methicillin) 2e-05 to 4e-05 M, kcat/Km(Methicillin) 250 M^-1 s^-1, kcat 0.001 s^-1, Km(Methicillin) 4.2e-06 ± 4e-07 M
Moraxella catarrhalis: beta-lactamase (EC 3.5.2.6), bla (Q49095). Source: Characterization of cell-bound papain-soluble beta-lactamases in BRO-1 and BRO-2 producing strains of Moraxella (Branhamella) catarrhalis and Moraxella nonliquefaciens (PMID 1396750).
  - forward direction; rate law Michaelis-Menten; pH 7, 30 °C; concentration(Methicillin) 1.3e-05 to 0.00013 M, Km(Methicillin) 2.6e-05 M, kcat/Km(Methicillin) 7.3e+06 M^-1 s^-1, kcat 190 s^-1
Moraxella catarrhalis: beta-lactamase (EC 3.5.2.6), bla (Q59514). Source: Characterization of cell-bound papain-soluble beta-lactamases in BRO-1 and BRO-2 producing strains of Moraxella (Branhamella) catarrhalis and Moraxella nonliquefaciens (PMID 1396750).
  - forward direction; rate law Michaelis-Menten; pH 7, 30 °C; concentration(Methicillin) 1.7e-05 to 0.00017 M, kcat/Km(Methicillin) 4.9e+06 M^-1 s^-1, kcat 168 s^-1, Km(Methicillin) 3.4e-05 M

Reaction: H2O + Methicillin <-> Substituted beta-amino acid (SABIO-RK)